Organism: Mus musculus

Receptors in cell-cell communication lists:
Cd4 (T-cell surface glycoprotein CD4): listed by CellChatDB v2, LIANA mouse consensus; MHC-II signalling; cell-cell contact; KEGG: mmu04514
Leprot (Leptin receptor gene-related protein): listed by Yuzwa 2016

Ligand: H2-Ob